Pathway: protoporphyrin-IX biosynthesis
Organism: Baumannia cicadellinicola subsp. Homalodisca coagulata

Class: Porphyrin-containing compound metabolism

Sub-pathway: coproporphyrinogen-III from 5-aminolevulinate
Step 2 of 4: Porphobilinogen deaminase, gene hemC (BCI_0061), UniProt Q1LU25, EC 2.5.1.61
  4 porphobilinogen + H2O = hydroxymethylbilane + 4 NH4(+) [RHEA:13185]
  Cofactors: dipyrromethane
  Evidence for the pathway: by sequence model
